Rosiglitazone
Canis lupus familiaris, Comparative Toxicogenomics Database, MeSH D000077154

Rosiglitazone results in increased expression of mRNA:
- HSD11B1 (PMID 21798686)
